L-valine biosynthesis in Chloroflexus aurantiacus (strain ATCC 29364 / DSM 637 / Y-400-fl)

Class: Amino-acid biosynthesis

Sub-pathway: L-valine from pyruvate
Step 2 of 4: Ketol-acid reductoisomerase (NADP(+)), gene ilvC (Chy400_0177), UniProt B9LGM7, EC 1.1.1.86
  (2R)-2,3-dihydroxy-3-methylbutanoate + NADP(+) = (2S)-2-acetolactate + NADPH + H(+) [RHEA:22068]
  (2R,3R)-2,3-dihydroxy-3-methylpentanoate + NADP(+) = (S)-2-ethyl-2-hydroxy-3-oxobutanoate + NADPH + H(+) [RHEA:13493]
  Cofactors: Mg(2+)
  Function: Involved in the biosynthesis of branched-chain amino acids (BCAA). Catalyzes an alkyl-migration followed by a ketol-acid reduction of (S)-2-acetolactate (S2AL) to yield (R)-2,3-dihydroxy-isovalerate. In the isomerase reaction, S2AL is rearranged via a Mg-dependent methyl migration to produce 3-hydroxy-3-methyl-2-ketobutyrate (HMKB). In the reductase reaction, this 2-ketoacid undergoes a metal-dependent reduction by NADPH to yield (R)-2,3-dihydroxy-isovalerate.
  Evidence for the pathway: by sequence model
Step 3 of 4: Dihydroxy-acid dehydratase, gene ilvD (Chy400_3088), UniProt B9LM83, EC 4.2.1.9
  (2R)-2,3-dihydroxy-3-methylbutanoate => 3-methyl-2-oxobutanoate + H2O [RHEA:24809]
  (2R,3R)-2,3-dihydroxy-3-methylpentanoate => (S)-3-methyl-2-oxopentanoate + H2O [RHEA:27694]
  Cofactors: [2Fe-2S] cluster, Mg(2+)
  Function: Functions in the biosynthesis of branched-chain amino acids. Catalyzes the dehydration of (2R,3R)-2,3-dihydroxy-3-methylpentanoate (2,3-dihydroxy-3-methylvalerate) into 2-oxo-3-methylpentanoate (2-oxo-3-methylvalerate) and of (2R)-2,3-dihydroxy-3-methylbutanoate (2,3-dihydroxyisovalerate) into 2-oxo-3-methylbutanoate (2-oxoisovalerate), the penultimate precursor to L-isoleucine and L-valine, respectively.
  Evidence for the pathway: by sequence model
